Reaction class: C1y-C7x:O2x+*-*+O7x:C1y+O1a-C1y+O6a; O1a-O7x:*-C7x:C1y-C1y; O2x-O1a:C1y-*:C1y-C1c
KEGG reaction class RC00161 (atom-type changes at the reaction centre, the different atoms and the matched atoms)

Substrate-product pairs:
- D-Glucose / D-Glucono-1,4-lactone
- D-Galactose / D-Galactono-1,4-lactone
- L-Rhamnose / L-Rhamnono-1,4-lactone
- L-Galactono-1,4-lactone / L-Galactose

Reactions:
- D-Glucose + NADP+ <=> D-Glucono-1,4-lactone + NADPH + H+ (R00301)
- D-Galactose + NAD+ <=> D-Galactono-1,4-lactone + NADH + H+ (R01094)
- D-Galactose + NADP+ <=> D-Galactono-1,4-lactone + NADPH + H+ (R01097)
- L-Galactose + NAD+ <=> L-Galactono-1,4-lactone + NADH + H+ (R07675)
- L-Rhamnose + NADP+ <=> L-Rhamnono-1,4-lactone + NADPH + H+ (R10788)
- L-Rhamnose + NAD+ <=> L-Rhamnono-1,4-lactone + NADH + H+ (R10995)

Pathways:
- Fructose and mannose metabolism (rn00051)
- Galactose metabolism (rn00052)
- Ascorbate and aldarate metabolism (rn00053)
- Metabolic pathways (rn01100)
- Biosynthesis of secondary metabolites (rn01110)
- Microbial metabolism in diverse environments (rn01120)
- Biosynthesis of cofactors (rn01240)

Orthologs:
- D-galactose 1-dehydrogenase [EC:1.1.1.48] (K00035)
- D-threo-aldose 1-dehydrogenase [EC:1.1.1.122] (K00064)
- L-galactose dehydrogenase [EC:1.1.1.316] (K17744)
- L-rhamnose 1-dehydrogenase [EC:1.1.1.378 1.1.1.377 1.1.1.173] (K18337)
- galactose dehydrogenase [EC:1.1.1.48 1.1.1.120] (K22215)
